Clarithromycin
Rattus norvegicus, Comparative Toxicogenomics Database, MeSH D017291

Clarithromycin results in decreased expression of mRNA:
- Il6, Mmp9, Tnf (PMID 9869567)

Interactions in context:
- [IFNG protein co-treated with IL1A protein co-treated with TNF protein co-treated with lipopolysaccharide, Escherichia coli O111 B4] results in increased susceptibility to Clarithromycin (PMID 19362101)
